APRIL
Type: peptide

Targets:
B cell maturation antigen [TNFRSF17] (non-selective; human)
TACI [TNFRSF13B] (human)